Relations of Homo sapiens AQP8 in Recon X, through Pathway Commons
The pairs below are inferred automatically from reactions and complexes. Any citations are for those, not for the pair itself.

AQP8 catalyses a step that follows the step catalysed by ABTB2 [PMID 1657986, 12054464, 15749715]; CA1 [PMID 120192, 234739, 1373524, 1510932, 1554744, 2169869 and 79 more]; CA12 [PMID 7574487, 11101628, 11172051, 11676494, 14600151, 15749715]; CA13 [PMID 120192, 234739, 1373524, 1510932, 1554744, 2169869 and 79 more]; CA2 [PMID 120192, 234739, 1373524, 1510932, 1554744, 2169869 and 79 more]; CA3 [PMID 120192, 234739, 1373524, 1510932, 1554744, 2169869 and 79 more]; CA4 [PMID 7574487, 11101628, 11172051, 11676494, 14600151, 15749715]; CA5A [PMID 10677517, 15749715]; CA5B [PMID 10677517, 15749715]; CA7 [PMID 120192, 234739, 1373524, 1510932, 1554744, 2169869 and 79 more]; CA9 [PMID 7574487, 11101628, 11172051, 11676494, 14600151, 15749715]; CAT [PMID 1657986, 3755525, 12054464, 15749715]; ITPA [PMID 10727395, 15749715]; SLC5A1 [PMID 2490366, 8063771, 11024018, 11034615, 12748858, 15749715].
AQP8 catalyses a step that precedes the step catalysed by ATP6V0A1 [PMID 10224039, 12628346, 15749715]; ATP6V0A2 [PMID 10224039, 12628346, 15749715]; ATP6V0A4 [PMID 10224039, 12628346, 15749715]; ATP6V0B [PMID 10224039, 12628346, 15749715]; ATP6V0C [PMID 10224039, 12628346, 15749715]; ATP6V0D1 [PMID 10224039, 12628346, 15749715]; ATP6V0D2 [PMID 10224039, 12628346, 15749715]; ATP6V0E1 [PMID 10224039, 12628346, 15749715]; ATP6V1A [PMID 10224039, 12628346, 15749715]; ATP6V1B1 [PMID 10224039, 12628346, 15749715]; ATP6V1B2 [PMID 10224039, 12628346, 15749715]; ATP6V1C1 [PMID 10224039, 12628346, 15749715]; ATP6V1C2 [PMID 10224039, 12628346, 15749715]; ATP6V1D [PMID 10224039, 12628346, 15749715]; ATP6V1E1 [PMID 10224039, 12628346, 15749715]; ATP6V1E2 [PMID 10224039, 12628346, 15749715]; ATP6V1F [PMID 10224039, 12628346, 15749715]; ATP6V1G1 [PMID 10224039, 12628346, 15749715]; ATP6V1G2 [PMID 10224039, 12628346, 15749715]; ATP6V1G3 [PMID 10224039, 12628346, 15749715]; ATP6V1H [PMID 10224039, 12628346, 15749715]; CA1 [PMID 7574487, 11101628, 11172051, 11676494, 14600151, 15749715]; CA12 [PMID 7574487, 11101628, 11172051, 11676494, 14600151, 15749715]; CA13 [PMID 7574487, 11101628, 11172051, 11676494, 14600151, 15749715]; CA2 [PMID 7574487, 11101628, 11172051, 11676494, 14600151, 15749715].
AQP8 catalyses a step that precedes the step catalysed by CA3 [PMID 7574487, 11101628, 11172051, 11676494, 14600151, 15749715]; CA4 [PMID 7574487, 11101628, 11172051, 11676494, 14600151, 15749715]; CA5A [PMID 10677517, 15749715]; CA5B [PMID 10677517, 15749715]; CA7 [PMID 7574487, 11101628, 11172051, 11676494, 14600151, 15749715]; CA9 [PMID 7574487, 11101628, 11172051, 11676494, 14600151, 15749715]; GNE [PMID 4310599, 11278832, 15749715]; ITPA [PMID 10727395, 15749715]; SLC5A1 [PMID 2490366, 8063771, 11024018, 11034615, 12748858, 15749715]; TCIRG1 [PMID 10224039, 12628346, 15749715].
AQP8 controls transport of the chemical water [PMID 1373524, 1510932, 3049610, 7503232, 7510718, 7526388 and 55 more].